Type: protein
Organism: Homo sapiens

Curated causal relations that act on it:
1. Ub:E2 (complex: E2 conjugating enzyme, Ubiquitin) up-regulates the activity of [this protein] by ubiquitination.
  Evidence (PMID 34199813; Homo sapiens): The ubiquitination process is mediated sequentially by three classes of enzymes consisting of a Ub-activating enzyme E1, a Ub-conjugating enzyme E2, and a Ub ligase E3. Ub is first activated by E1 in an adenosine 5′-triphosphate (ATP)-dependent manner t

Regulated entity: RBBP6
Identifier: Q7Z6E9
Protein name: E3 ubiquitin-protein ligase RBBP6